2-hydroxyethyl acrylate
Homo sapiens, Comparative Toxicogenomics Database, MeSH C035957

2-hydroxyethyl acrylate results in increased expression of mRNA:
- AKR1C2, CYP1A1, NQO1 (PMID 20491607)
